L-tryptophan biosynthesis in Anaeromyxobacter sp. (strain Fw109-5)

Class: Amino-acid biosynthesis

Sub-pathway: L-tryptophan from chorismate
Step 2 of 5: Anthranilate phosphoribosyltransferase, gene trpD (Anae109_0374), UniProt A7H793, EC 2.4.2.18
  N-(5-phospho-beta-D-ribosyl)anthranilate + diphosphate = 5-phospho-alpha-D-ribose 1-diphosphate + anthranilate [RHEA:11768]
  Cofactors: Mg(2+)
  Evidence for the pathway: by sequence model
